Organism: Homo sapiens

Receptors in cell-cell communication lists:
CXCR2 (C-X-C chemokine receptor type 2): listed by Kirouac 2010

Ligand: CXCL3 (GRO-g)